Reaction: GMP (MNXM1101285) + diphosphate (MNXM11) + a deoxyribonucleic acid (MNXM162317) = GTP (MNXM1103553) + a 3' phosphooligo-deoxyribonucleotide (MNXM162915) + a 5'-dephospho-[DNA] (MNXM729142)
Mass and charge balanced.

The same reaction in each source database:
- MetaCyc: a [DNA]-nucleotide-3'-phosphate + a 5'-hydroxy-nucleotide-[DNA] + GTP => a deoxyribonucleic acid + GMP + diphosphate

Names: 3'-phosphate/5'-hydroxy nucleic acid ligase
EC numbers: 6.5.1.8 (3'-phosphate/5'-hydroxy nucleic acid ligase)
Source identifiers: MetaCyc RXN-17908
MetaNetX MNXR121252
